A biochemical reaction

Equation:
4'-O-Desmethyl-3-O-acetylpapaveroxine + S-Adenosyl-L-methionine <=> 3-O-Acetylpapaveroxine + S-Adenosyl-L-homocysteine

Compounds:
- S-Adenosyl-L-methionine (C00019, C15H22N6O5S)
- S-Adenosyl-L-homocysteine (C00021, C14H20N6O5S)
- 4'-O-Desmethyl-3-O-acetylpapaveroxine (C21590, C23H25NO8)
- 3-O-Acetylpapaveroxine (C21591, C24H27NO8)

Substrate-product pairs:
- 4'-O-Desmethyl-3-O-acetylpapaveroxine / 3-O-Acetylpapaveroxine (RC00392)

Pathways:
- Isoquinoline alkaloid biosynthesis (map00950)
- Metabolic pathways (map01100)
- Biosynthesis of secondary metabolites (map01110)

Modules:
- Noscapine biosynthesis, (S)-reticuline => noscapine (M00946)

Name of this reaction: S-adenosyl-L-methionine:3-O-acetyl-4'-O-demethylpapaveroxine 4'-O-methyltransferase
KEGG reaction R11692

Enzymes:
- 3-O-acetyl-4'-O-demethylpapaveroxine 4'-O-methyltransferase (EC 2.1.1.352)
- (EC 2.1.1.-)

Orthologs:
- 3-O-acetyl-4'-O-demethylpapaveroxine 4'-O-methyltransferase subunit OMT2 (OMT2, K23157)
- 3-O-acetyl-4'-O-demethylpapaveroxine 4'-O-methyltransferase subunit OMT3 (OMT3, K23158)

Comment:
- O-methyltransferase

Cross-references:
- RHEA: 57399
